Reaction: H+ + NADPH + O2 + 9beta-Pimara-7,15-diene <-> H2O + NADP+ + (6beta,9beta)-Pimara-7,15-dien-6-ol (SABIO-RK)

Oryza sativa: oryzalexin D synthase (EC 1.14.14.123), CYP76M8 (Q6YTF1). Source: Characterization of CYP76M5-8 indicates metabolic plasticity within a plant biosynthetic gene cluster (PMID 22215681).
  9beta-Pimara-7,15-diene + O2 + H+ + NADPH => (6beta,9beta)-Pimara-7,15-dien-6-ol + NADP+ + H2O